Type: protein
Organism: Homo sapiens

Curated causal relations that act on it:
1. 1-(4,4-diphenylbut-3-enyl)-3-piperidinecarboxylic acid (chemical) down-regulates the activity of [this protein] by chemical inhibition.
  Evidence (PMID 7851497; in vitro): Recently, a number of lipophilic GABA transport inhibitors have been designed and synthesized, which are capable of crossing the blood brain barrier, and which display anticonvulsive activity. We have now determined the potency of four of these compounds, SK&F 89976-A (N-(4,4-diphenyl-3-butenyl)-3-piperidinecarboxylic acid), tiagabine ((R)-1-[4,4-bis(3-methyl-2-thienyl)-3-butenyl]-3- piperidencarboxylic acid), CI-966 ([1-[2-[bis 4-(trifluoromethyl)phenyl]methoxy]ethyl]-1,2,5,6-tetrahydro-3- pyridinecarboxylic acid), and NNC-711 (1-(2-(((diphenylmethylene)amino)oxy)ethyl)-1,2,4,6-tetrahydro-3- pyridinecarboxylic acid hydrochloride), at each of the four cloned GABA transporters, and find them to be highly selective for GAT-1.
2. 1-[2-[(diphenylmethylene)amino]oxyethyl]-3,6-dihydro-2H-pyridine-5-carboxylic acid (chemical) down-regulates the activity of [this protein] by chemical inhibition.
  Evidence (PMID 7851497; in vitro): Recently, a number of lipophilic GABA transport inhibitors have been designed and synthesized, which are capable of crossing the blood brain barrier, and which display anticonvulsive activity. We have now determined the potency of four of these compounds, SK&F 89976-A (N-(4,4-diphenyl-3-butenyl)-3-piperidinecarboxylic acid), tiagabine ((R)-1-[4,4-bis(3-methyl-2-thienyl)-3-butenyl]-3- piperidencarboxylic acid), CI-966 ([1-[2-[bis 4-(trifluoromethyl)phenyl]methoxy]ethyl]-1,2,5,6-tetrahydro-3- pyridinecarboxylic acid), and NNC-711 (1-(2-(((diphenylmethylene)amino)oxy)ethyl)-1,2,4,6-tetrahydro-3- pyridinecarboxylic acid hydrochloride), at each of the four cloned GABA transporters, and find them to be highly selective for GAT-1.
3. 1-[2-[bis[4-(trifluoromethyl)phenyl]methoxy]ethyl]-3,6-dihydro-2H-pyridine-5-carboxylic acid (chemical) down-regulates the activity of [this protein] by chemical inhibition.
  Evidence (PMID 7851497; in vitro): Recently, a number of lipophilic GABA transport inhibitors have been designed and synthesized, which are capable of crossing the blood brain barrier, and which display anticonvulsive activity. We have now determined the potency of four of these compounds, SK&F 89976-A (N-(4,4-diphenyl-3-butenyl)-3-piperidinecarboxylic acid), tiagabine ((R)-1-[4,4-bis(3-methyl-2-thienyl)-3-butenyl]-3- piperidencarboxylic acid), CI-966 ([1-[2-[bis 4-(trifluoromethyl)phenyl]methoxy]ethyl]-1,2,5,6-tetrahydro-3- pyridinecarboxylic acid), and NNC-711 (1-(2-(((diphenylmethylene)amino)oxy)ethyl)-1,2,4,6-tetrahydro-3- pyridinecarboxylic acid hydrochloride), at each of the four cloned GABA transporters, and find them to be highly selective for GAT-1.
4. 85375-15-1 (chemical) down-regulates [this protein] by chemical inhibition.
  Evidence (Other; Homo sapiens; Selleck)
5. tiagabine (chemical) down-regulates the activity of [this protein] by chemical inhibition.
  Evidence (PMID 7851497; in vitro): Recently, a number of lipophilic GABA transport inhibitors have been designed and synthesized, which are capable of crossing the blood brain barrier, and which display anticonvulsive activity. We have now determined the potency of four of these compounds, SK&F 89976-A (N-(4,4-diphenyl-3-butenyl)-3-piperidinecarboxylic acid), tiagabine ((R)-1-[4,4-bis(3-methyl-2-thienyl)-3-butenyl]-3- piperidencarboxylic acid), CI-966 ([1-[2-[bis 4-(trifluoromethyl)phenyl]methoxy]ethyl]-1,2,5,6-tetrahydro-3- pyridinecarboxylic acid), and NNC-711 (1-(2-(((diphenylmethylene)amino)oxy)ethyl)-1,2,4,6-tetrahydro-3- pyridinecarboxylic acid hydrochloride), at each of the four cloned GABA transporters, and find them to be highly selective for GAT-1.

Regulated entity: SLC6A1
Identifier: P30531
Protein name: Sodium- and chloride-dependent GABA transporter 1